Set: GUSTAFSON_MIR400
Species: Arabidopsis thaliana
Database: PlantGSEA
Description: Predicted targets of miR400 by Gustafson et al. ASRP: The Arabidopsis Small RNA Project Database. Nucleic Acids Res 33, D637-40.
Collection: other

Genes (19):
AT1G64580, AT1G22960, AT1G63330, AT1G63080, RPF2, AT1G62910, NG1, AT3G22470, AT5G46680, AT1G63400, AT1G62590, EMB2745, AT1G63130, AT4G19440, AT5G16640, AT1G63070, AT1G06580, RPF3, AT3G16710
